Relations of Homo sapiens CCDC168 in Comparative Toxicogenomics Database, through Pathway Commons
Gene-to-gene relations here were derived automatically, often by joining two papers through a shared chemical. They need not mean that one gene acts on the other.

CCDC168 has its state changed by CXCL8 [PMID 25435355, 28238931]; HSPA1A [PMID 25435355, 31730894].
CCDC168 is affected by aristolochic acid A [PMID 33212167]; benzo[a]pyrene [PMID 25435355]; coumarin [PMID 35688186]; tebuconazole [PMID 30458266]; versicolorin A [PMID 32106047].